TFIIH-XPC-HR23B
Signalling relations curated in SPIKE. Organism: Homo sapiens.
NER related complex that might recrieut ATM

THE JOURNAL OF BIOLOGICAL CHEMISTRY  282, p.4232 2007

Complex with members: TFIIH, XPC, RAD23B